MNXR170931: staphylopine:NADP+ oxidoreductase [(2S)-2-amino-4-{[(1R)-1-carboxy-2-(1H-imidazol-4-yl)ethyl]amino}butanoate]-forming

Reaction: staphylopine (MNXM1094150) + NADP(+) (MNXM5) + H2O (WATER) = (2S)-2-amino-4-{[(1R)-1-carboxy-2-(1H-imidazol-4-yl)ethyl]amino}butanoate (MNXM1100459) + H(+) (MNXM1) + pyruvate (MNXM23) + NADPH (MNXM738702)
Mass and charge balanced.
Compounds:
- staphylopine (MNXM1094150; chebi:141669), C13H19N4O6, charge -1, SMILES CC([NH2+][C@@H](CC[NH2+][C@H](CC1=CNC=N1)C(=O)[O-])C(=O)[O-])C(=O)[O-]
- NADP(+) (MNXM5; chebi:58349), C21H25N7O17P3, charge -3, SMILES NC(=O)C1=CC=C[N+]([C@@H]2O[C@H](COP(=O)([O-])OP(=O)([O-])OC[C@H]3O[C@@H](N4C=NC5=C4N=CN=C5N)[C@H](OP(=O)([O-])[O-])[C@@H]3O)[C@@H](O)[C@H]2O)=C1
- H2O (WATER; mnx:WATER), H2O, charge 0, SMILES [H]O[H]
- (2S)-2-amino-4-{[(1R)-1-carboxy-2-(1H-imidazol-4-yl)ethyl]amino}butanoate (MNXM1100459; chebi:141808), C10H16N4O4, charge 0, SMILES [NH3+][C@@H](CC[NH2+][C@H](CC1=CNC=N1)C(=O)[O-])C(=O)[O-]
- H(+) (MNXM1; mnx:PROTON), H, charge 1, SMILES [H+]
- pyruvate (MNXM23; chebi:15361), C3H3O3, charge -1, SMILES CC(=O)C(=O)[O-]
- NADPH (MNXM738702; chebi:57783), C21H26N7O17P3, charge -4, SMILES NC(=O)C1=CN([C@@H]2O[C@H](COP(=O)([O-])OP(=O)([O-])OC[C@H]3O[C@@H](N4C=NC5=C4N=CN=C5N)[C@H](OP(=O)([O-])[O-])[C@@H]3O)[C@@H](O)[C@H]2O)C=CC1
EC numbers: 1.5.1.52 (staphylopine dehydrogenase); 1.5.1.q

The same reaction in each source database:
- KEGG R12237 (staphylopine:NADP+ oxidoreductase [(2S)-2-amino-4-{[(1R)-1-carboxy-2-(1H-imidazol-4-yl)ethyl]amino}butanoate]-forming): Staphylopine + NADP+ + H2O <=> (2S)-2-Amino-4-{[(1R)-1-carboxy-2-(1H-imidazol-4-yl)ethyl]amino}butanoate + Pyruvate + NADPH + H+
- MetaCyc RXN-19816: staphylopine + H2O + NADP+ <= N-[(3S)-3-amino-3-carboxypropyl]-D-histidine + pyruvate + NADPH + H+
- Rhea 57508: staphylopine + NADP(+) + H2O = (2S)-2-amino-4-{[(1R)-1-carboxy-2-(1H-imidazol-4-yl)ethyl]amino}butanoate + pyruvate + NADPH + H(+)
- ModelSEED rxn47058: H2O + NADP + (2S)-4-{[(1R)-1-carboxy-2-(1H-imidazol-4-yl)ethyl]amino}-2-[(1-carboxyethyl)amino]butanoate = NADPH + Pyruvate + H+ + (2S)-2-amino-4-{[(1R)-1-carboxy-2-(1H-imidazol-4-yl)ethyl]amino}butanoate
